Pathway: L-asparagine biosynthesis
Organism: Escherichia coli O8 (strain IAI1)

Class: Amino-acid biosynthesis

Sub-pathway: L-asparagine from L-aspartate (ammonia route)
Step 1 of 1: Aspartate--ammonia ligase, gene asnA (ECIAI1_3928), UniProt B7M5A0, EC 6.3.1.1
  L-aspartate + NH4(+) + ATP = L-asparagine + AMP + diphosphate + H(+) [RHEA:11372]
  Location: Cytoplasm
  Evidence for the pathway: by sequence model
